Organism: Mus musculus

Receptors in cell-cell communication lists:
E9Q604: listed by OmniPath ligrecextra; PMID 9558116
Q3U1U4: listed by OmniPath ligrecextra; PMID 9558116
Sell (L-selectin): listed by OmniPath ligrecextra; stimulation; PMID 10377245

Ligand: E9Q8B5